Caption: Comparison of the onn gene cluster with the ped system and proposed onnamide A biosynthesis. (A) Map of the ped cluster from the Pa. fuscipes symbiont. Double slashes separate the three genome regions. (B) Map of the onn cluster and correlation to ped homologs. (C) Protein products of the PKS-NRPS genes onnB and onnI and proposed biosynthetic pathway leading to onnamide/theopederin-type compounds. Each circle represents one domain. The intermediates are attached to ACP or, in the case of the second module of OnnI, peptidyl carrier protein (PCP) domains (shown as small, filled circles). Domains in gray lack active site motifs and are presumably nonfunctional. CR, CR superfamily; EST, esterase; REG, regulator; OXY, oxygenase; OR, oxidoreductase; TP, transposase; C, condensation domain; A, adenylation domain.
Paper: Antitumor polyketide biosynthesis by an uncultivated bacterial symbiont of the marine sponge Theonella swinhoei. Jörn Piel, et al. Proc Natl Acad Sci U S A. 2004 Nov 16;101(46):16222-16227. PMC528957, F2
Pathway figure: Comparison of the onn gene cluster with the ped system and proposed onnamide A biosynthesis
